Iron-sulfur cluster biosynthesis in Shewanella piezotolerans (strain WP3 / JCM 13877)

Class: Cofactor biosynthesis

Member: Cysteine desulfurase IscS, gene iscS (swp_1694), UniProt B8CMW5, EC 2.8.1.7
  (sulfur carrier)-H + L-cysteine = (sulfur carrier)-SH + L-alanine [RHEA:43892]
  Cofactors: pyridoxal 5'-phosphate
  Location: Cytoplasm
  Evidence for the pathway: by sequence model
